Reaction: UDP (MNXM1102128) + N-ACETYL-BETA-D-GLUCOSAMINYL-16-ETCETERA (MNXM587379) = UDP-N-acetyl-alpha-D-glucosamine (MNXM1104529) + B-D-Gal-14-B-D-NAcGln-Glglycopeptides (MNXM491698)
Not balanced or not checked.
Compounds:
- UDP (MNXM1102128; chebi:58223), C9H11N2O12P2, charge -3, SMILES O=C1C=CN([C@@H]2O[C@H](COP(=O)([O-])OP(=O)([O-])[O-])[C@@H](O)[C@H]2O)C(=O)N1
- N-ACETYL-BETA-D-GLUCOSAMINYL-16-ETCETERA (MNXM587379; seedM:cpd27556), C22H37N2O16*, charge 0, SMILES [*]O[C@@H]1O[C@H](CO)[C@@H](O[C@@H]2O[C@H](CO[C@@H]3O[C@H](CO)[C@@H](O)[C@H](O)[C@H]3NC(C)=O)[C@H](O)[C@H](O)[C@H]2O)[C@H](O)[C@H]1NC(C)=O
- UDP-N-acetyl-alpha-D-glucosamine (MNXM1104529; chebi:57705), C17H25N3O17P2, charge -2, SMILES CC(=O)N[C@H]1[C@@H](OP(=O)([O-])OP(=O)([O-])OC[C@H]2O[C@@H](N3C=CC(=O)NC3=O)[C@H](O)[C@@H]2O)O[C@H](CO)[C@@H](O)[C@@H]1O
- B-D-Gal-14-B-D-NAcGln-Glglycopeptides (MNXM491698; seedM:cpd22406), C28H47N2O21*, charge 0, SMILES [*]O[C@H]1O[C@H](CO[C@@H]2O[C@H](CO)[C@@H](O[C@@H]3O[C@H](CO)[C@H](O)[C@H](O)[C@H]3O)[C@H](O)[C@H]2NC(C)=O)[C@H](O)[C@H](O[C@@H]2O[C@H](CO)[C@H](O)[C@H](O)[C@H]2O)[C@H]1NC(C)=O

The same reaction in each source database:
- ModelSEED: UDP-N-acetylglucosamine + B-D-Gal-14-B-D-NAcGln-Glglycopeptides = UDP + H+ + N-ACETYL-BETA-D-GLUCOSAMINYL-16-ETCETERA

Names: Galbeta1->4GlcNAc-R beta1->6 N-acetylglucosaminyltransferase; 2.4.1.150-RXN.c; N-acetylglucosaminyltransferase; N-acetyllactosaminide beta-1,6-N-acetylglucosaminyl-transferase; UDP-GlcNAc:Gal-R, beta-D-6-N-acetylglucosaminyltransferasel UDP-N-acetyl-D-glucosamine:beta-D-galactosyl-1,4-N-acetyl-D-glucosaminide beta-1,6-N-acetyl-D-glucosaminyltransferase; UDP-N-acetyl-D-glucosamine:beta-D-galactosyl-(1->4)-N-acetyl-D-glucosaminide 6-beta-N-acetyl-D-glucosaminyltransferase; uridine diphosphoacetylglucosamine-acetyllactosaminide beta1->6-acetylglucosaminyltransferase; N-acetyllactosaminide beta-1,6-N-acetylglucosaminyltransferase
EC numbers: 2.4.1.150 (N-acetyllactosaminide beta-1,6-N-acetylglucosaminyltransferase)
Source identifiers: ModelSEED rxn17530
MetaNetX MNXR174085
